Pathway: glycolysis
Organism: Klebsiella aerogenes (Enterobacter aerogenes)

Class: Carbohydrate degradation

Sub-pathway: pyruvate from D-glyceraldehyde 3-phosphate
Step 1 of 5: Glyceraldehyde-3-phosphate dehydrogenase, gene gap, UniProt P24163, EC 1.2.1.12
  D-glyceraldehyde 3-phosphate + phosphate + NAD(+) = (2R)-3-phospho-glyceroyl phosphate + NADH + H(+) [RHEA:10300]
  Location: Cytoplasm
  Function: Catalyzes the oxidative phosphorylation of glyceraldehyde 3-phosphate (G3P) to 1,3-bisphosphoglycerate (BPG) using the cofactor NAD. The first reaction step involves the formation of a hemiacetal intermediate between G3P and a cysteine residue, and this hemiacetal intermediate is then oxidized to a thioester, with concomitant reduction of NAD to NADH. The reduced NADH is then exchanged with the second NAD, and the thioester is attacked by a nucleophilic inorganic phosphate to produce BPG.
  Evidence for the pathway: curator inference
